N(1),N(12)-diacetylsperminium(2+) (Homo sapiens): relations recorded in HumanCyc
Pathway Commons derived these pairs by rule from the database's reactions. Any PMIDs belong to those reactions, and may not test the pair.

N(1),N(12)-diacetylsperminium(2+) is used to produce 3-acetamidopropanal; N(1)-acetylspermidinium(2+) [PMID 9359869, 11454677]; hydrogen peroxide [PMID 9359869, 11454677].